(E)-octylphenazolone = (Z)-octylphenazolone
Rhea reaction RHEA:89027

Participants:
- (E)-octylphenazolone: CHEBI:747681; formula C18H23NO2, charge 0
- (Z)-octylphenazolone: CHEBI:747682; formula C18H23NO2, charge 0
Status: approved, chemically balanced.
Comment: This reaction can occur spontaneously.
Specific form of: an (E)-alkylphenazolone = an (Z)-alkylphenazolone (RHEA:88371)

Literature: PMID:34099916
